Tirzepatide—Friend or Foe in Diabetic Cancer Patients?
Tirzepatide—Friend or Foe in Diabetic Cancer Patients?. Samson Mathews Samuel, et al. Biomolecules. 2022 Nov;12(11):1580. PMC9687454, F2

Possible pro-oncogenic effect of tirzepatide (TRZD) on the pancreas, breast, colorectal, and liver cancers. TRZD, possibly via GLP-1R or GIPR activation, leads to intracellular Ca2+-dependent release of insulin from the pancreatic β-cells. The GLP-1R activation can also lead to protein kinase A-dependent gene transcription leading to the synthesis and release of insulin-like growth factor 1 or 2 (IGF 1/2) and insulin-like growth factor binding protein 3 (IGF-BP3). Insulin and IGF 1/2 via the insulin receptor (IR) and the IGF receptor 1 (IGF-1R) in turn activate the PI3K/Akt/mTOR, Ras-Raf-ERK, MAPK, and JAK-STAT pathway, which supports several oncogenic and cancer progression traits such as resisting cell death, induction of angiogenesis, sustained proliferative signals, tumor inflammation, and activation of invasion and metastasis in target tissues (pancreas, breast, colorectum and liver). The black arrows indicate the pathway and flow of components involved in the pathway. The green upward arrow indicates an increase, while the red downward arrow indicates a decrease. Created with Biorender.com (accessed on 15 September 2022).

Candidate Homo sapiens genes, from OCR of the figure and alias matching: GIPR, IGFBP3, IGF1, IGF1R, LUM, MTOR
